MIR21 (Homo sapiens): relations recorded in Comparative Toxicogenomics Database
Pathway Commons computed the links between genes from records about chemicals. Many just mean that two genes share a chemical or a treatment in the cited papers.

MIR21 changes the state of AKT1 [PMID 23255093, 23466500, 24535223]; CASP3 [PMID 34524572]; EZH2 [PMID 23255093]; GZMB [PMID 35967413]; MAPK1 [PMID 27107786, 34524572]; MAPK3 [PMID 27107786, 34524572]; STAT3 [PMID 35304817].
MIR21 controls expression of ACTA2 [PMID 30201452]; BCL2 [PMID 23052036, 23359184, 24535223]; BECN1 [PMID 27107786, 34524572]; BGLAP [PMID 34942272]; CCND1 [PMID 35304817]; CDH1 [PMID 26101800]; CTNNB1 [PMID 34942272]; CYP2C18 [PMID 28193462]; CYP2C8 [PMID 28193462]; DKK2 [PMID 34942272]; KCNH2 [PMID 25395240]; MAP1LC3B [PMID 27107786, 34524572]; MSH2 [PMID 32326378]; MTOR [PMID 27107786, 34524572]; PDCD4 [PMID 23052036, 25354548, 27323401]; PTEN [PMID 23466500, 27107786, 29501572, 34524572, 34942272]; RECK [PMID 26026961]; RIOX2 [PMID 24434654]; RUNX2 [PMID 34942272]; SP1 [PMID 25395240]; SPRY2 [PMID 26026961]; VIM [PMID 26101800].
MIR21 has its expression controlled by CAT [PMID 22387281, 27323401, 27344173]; CTNNB1 [PMID 34942272]; EGF [PMID 24758408]; EGFR [PMID 25969534]; ESR1 [PMID 19264808, 20302909, 22403704, 25969534]; GPER1 [PMID 25969534]; HIF1A [PMID 29501572]; IL6 [PMID 24004609, 26101800]; NOG [PMID 27188386]; RELA [PMID 22387281]; STAT3 [PMID 24004609, 26101800, 27323401]; TGFB1; XPO5 [PMID 37610061].
MIR21 has its state changed by AQP7 [PMID 11972053, 22387281]; AQP9 [PMID 11972053, 19341753, 22387281]; AS3MT [PMID 22387281, 28537708]; CTSL [PMID 22387281, 23968587]; CYP17A1 [PMID 15562394, 15640159, 15666818, 15934942, 16030167, 25969534 and 1 more]; GSTO1 [PMID 16930657, 22387281]; HRAS [PMID 14971653, 27323401]; HSD17B1 [PMID 16054388, 25969534]; HSD17B2 [PMID 16054388, 25969534]; HSD17B4 [PMID 16054388, 25969534]; PNP [PMID 12928150, 19248796, 22387281]; SLCO1B1 [PMID 16479312, 22387281]; STS [PMID 16054388, 25969534].
MIR21 is affected by 17beta-estradiol [PMID 19264808, 20302909, 22403704, 23052036, 24758408, 24877718]; 17beta-hydroxy-5alpha-androstan-3-one [PMID 23052036, 29581250]; 2,3-bis(4-hydroxyphenyl)propionitrile [PMID 19264808]; 2-(2-amino-3-methoxyphenyl)chromen-4-one [PMID 23052036, 25969534]; 4-(N-nitrosomethylamino)-1-(3-pyridyl)butan-1-one [PMID 32326378]; Aluminum [PMID 27506416]; Arsenic [PMID 18039032, 31359311, 32525701, 35031324]; Arsenic Trioxide [PMID 22072212, 25395240]; Bandrowski's base [PMID 32939143]; Carbon [PMID 26068961, 31268311]; DDT [PMID 22403704]; Enterolactone [PMID 19167446]; LY294002 [PMID 23272133, 23466500]; Lactic Acid [PMID 30851411]; N-acetyl-L-cysteine [PMID 23584289, 27323401]; N-methyl-N'-nitro-N-nitrosoguanidine [PMID 24821435]; PP2 [PMID 25969534]; PhIP [PMID 24877718]; Resveratrol [PMID 20637737, 23272133, 23359184, 23557933, 24535223]; Tanshinone I [PMID 35304817]; U0126 [PMID 22387281]; actinomycin D [PMID 19264808, 23052036, 25969534]; afimoxifene [PMID 19264808]; all-trans-retinoic acid [PMID 21934132, 23284745]; anthra[1,9-cd]pyrazol-6(2H)-one [PMID 24434654].
MIR21 is affected by arsenic trichloride [PMID 24434654]; arsenite(3-) [PMID 22387281, 22728250, 23469214, 24004609]; baicalein [PMID 30201452]; bicalutamide [PMID 23052036, 25969534]; biphenyl-4-amine [PMID 24857880]; birabresib [PMID 30076183]; bisphenol A [PMID 20170705, 20417706, 22403704, 23629000, 28774890, 33285269 and 2 more]; boric acid [PMID 34175401]; bortezomib [PMID 20977926]; cadmium atom [PMID 24376830]; cadmium dichloride [PMID 20145152, 26314618]; carbamazepine [PMID 29644860]; chromium(6+) [PMID 27323401, 27344173, 28881718]; cisplatin [PMID 20145152, 24880025, 36006825]; coumestrol [PMID 19167446]; curcumin [PMID 29723631]; cycloheximide [PMID 19264808, 23052036]; dehydroepiandrosterone [PMID 25969534]; diallyl trisulfide [PMID 23430952]; dorsomorphin [PMID 27188386]; doxorubicin [PMID 26842497, 32505695]; fenhexamid [PMID 23052036]; fludioxonil [PMID 23052036]; formaldehyde [PMID 21147603]; fulvestrant [PMID 19264808, 23052036, 25969534].
MIR21 is affected by geldanamycin [PMID 26705709]; graphene oxide [PMID 32070776]; hydrogen peroxide [PMID 22387281, 25460656, 26339600]; lamotrigine [PMID 29644860]; medroxyprogesterone acetate [PMID 22543862]; methylmercury chloride [PMID 28001369]; morphine [PMID 20564181]; nickel atom [PMID 23195993]; nickel dichloride [PMID 26026961]; nickel sulfate [PMID 22714537]; ochratoxin A [PMID 30559759]; paracetamol [PMID 25092309, 27397436, 28545106]; phenylmercury acetate [PMID 26272509, 27188386]; piperacillin [PMID 29644860]; potassium bromate [PMID 30559759]; progesterone [PMID 30328349]; quercetin [PMID 25354548, 25380086, 27344173, 28881718]; quercetin 3-O-beta-D-galactopyranoside [PMID 25354548]; rifampicin [PMID 24552687]; sodium arsenite [PMID 26101800, 27054085, 27107786]; sodium fluoride [PMID 34942272]; solasodine [PMID 28283413, 37121296]; sporidesmin A [PMID 28193462]; stattic [PMID 24434654]; sulfamethoxazole [PMID 29644860].
MIR21 is affected by trichostatin A [PMID 24935251]; tyrphostin AG 1478 [PMID 25969534]; ursodeoxycholic acid [PMID 20689055]; valproic acid [PMID 26272509, 27188386, 28001369, 29154799]; wortmannin [PMID 23052036, 25969534].
MIR21 is in a complex with AR; FOS; HIF1A; JUN; RELA; STAT3.